Oxidative stress-induced regulation of PolB protein sub-cellular localization
Stability and sub-cellular localization of DNA polymerase β is regulated by interactions with NQO1 and XRCC1 in response to oxidative stress. Qingming Fang, et al. Nucleic Acids Res. 2019 Jul 9;47(12):6269-6286. PMC6614843, F6

Oxidative stress-induced regulation of Polβ protein sub-cellular localization. Proposed model highlighting the regulation of Polβ protein sub-cellular localization by oxidative stress. The Polβ/NQO1 interaction regulates the level of Polβ in the cytosol by preventing the ubiquitin-independent proteasome pathway. Conversely, the Polβ/XRCC1 interaction regulates the level of Polβ in the nucleus by preventing activation of the ubiquitin-dependent proteasome pathway. Oxidative stress promotes the regulation of the binding partners, alternating from Polβ bound to NQO1 ⇒ Polβ bound to XRCC1, promoting the chromatin localization of Polβ.

Possible Homo sapiens genes, matched automatically to the figure's text: XRCC1
